bohemine
Type: synthetic organic

Targets:
cyclin dependent kinase 1 [CDK1] (inhibitor, inhibition; pIC50 6.0; human; PMID 11896531)
cyclin dependent kinase 2 [CDK2] (inhibitor, inhibition; pIC50 6.2; human; PMID 11896531)